Pathway: protein glycosylation
Organism: Callithrix jacchus (White-tufted-ear marmoset) (Simia Jacchus)

Class: Protein modification

Member: Dolichyldiphosphatase 1, gene DOLPP1, UniProt B0KWE9, EC 3.6.1.43
  a di-trans,poly-cis-dolichyl diphosphate + H2O = a di-trans,poly-cis-dolichyl phosphate + phosphate + H(+) [RHEA:14385]
  Location: Endoplasmic reticulum membrane; Multi-pass membrane protein
  Function: Required for efficient N-glycosylation. Necessary for maintaining optimal levels of dolichol-linked oligosaccharides. Hydrolyzes dolichyl pyrophosphate at a very high rate and dolichyl monophosphate at a much lower rate. Does not act on phosphatidate (By similarity).
Member: N-acetyllactosaminide alpha-1,3-galactosyltransferase, gene GGTA1, UniProt Q8SQ20, EC 2.4.1.87
  a beta-D-galactosyl-(1->4)-N-acetyl-beta-D-glucosaminyl derivative + UDP-alpha-D-galactose = an alpha-D-galactosyl-(1->3)-beta-D-galactosyl-(1->4)-N-acetyl-beta-D-glucosaminyl derivative + UDP + H(+) [RHEA:13013]
  Cofactors: Mn(2+)
  Location: Golgi apparatus, Golgi stack membrane; Single-pass type II membrane protein
  Evidence for the pathway: by similarity
